Fermentation to Alcohols

ModelSEED biochemistry holds 118 reactions in this class.

Broader classes: ; Generation of Precursor Metabolite and Energy

Narrower classes: 2,3-Butanediol Degradation; Acetaldehyde Biosynthesis; Butanediol Biosynthesis; Pyruvate Fermentation to Butanol; Pyruvate Fermentation to Ehanol; pyruvate fermentation to lactate

Pathways whose reactions all fall in this class (54):
- (R,R)-butanediol biosynthesis (2 reactions)
- (R,R)-butanediol degradation (2 reactions)
- (S,S)-butanediol biosynthesis (1 reactions)
- (S,S)-butanediol degradation (1 reactions)
- 1,2-propanediol biosynthesis from lactate (engineered) (6 reactions)
- 1,3-propanediol biosynthesis (engineered) (12 reactions)
- 1-butanol autotrophic biosynthesis (engineered) (33 reactions)
- acetaldehyde biosynthesis I (1 reactions)
- acetaldehyde biosynthesis II (1 reactions)
- acetate and ATP formation from acetyl-CoA I (2 reactions)
- acetylene degradation (5 reactions)
- butanol and isobutanol biosynthesis (engineered) (8 reactions)
- Calvin-Benson-Bassham cycle (13 reactions)
- D-sorbitol biosynthesis I (3 reactions)
- D-sorbitol degradation II (2 reactions)
- ethanol degradation I (2 reactions)
- glycerol degradation II (2 reactions)
- glycerol degradation III (2 reactions)
- glycerol degradation to butanol (21 reactions)
- glycolysis I (from glucose 6-phosphate) (15 reactions)
- glycolysis II (from fructose 6-phosphate) (12 reactions)
- glycolysis III (from glucose) (14 reactions)
- heterolactic fermentation (25 reactions)
- hexitol fermentation to lactate, formate, ethanol and acetate (21 reactions)
- homolactic fermentation (15 reactions)
- mannitol degradation I (1 reactions)
- meso-butanediol biosynthesis I (1 reactions)
- meso-butanediol biosynthesis II (1 reactions)
- mixed acid fermentation (17 reactions)
- oxygenic photosynthesis (19 reactions)
- pentose phosphate pathway (oxidative branch) I (4 reactions)
- pentose phosphate pathway (partial) (3 reactions)
- photosynthesis light reactions (6 reactions)
- pyruvate fermentation to (R)-acetoin I (3 reactions)
- pyruvate fermentation to (R)-acetoin II (2 reactions)
- pyruvate fermentation to (S)-acetoin (3 reactions)
- pyruvate fermentation to acetate and lactate I (4 reactions)
- pyruvate fermentation to acetate and lactate II (5 reactions)
- pyruvate fermentation to acetate I (4 reactions)
- pyruvate fermentation to acetate II (3 reactions)
- pyruvate fermentation to acetate IV (3 reactions)
- pyruvate fermentation to acetate VII (4 reactions)
- pyruvate fermentation to butanol I (12 reactions)
- pyruvate fermentation to butanol II (engineered) (9 reactions)
- pyruvate fermentation to ethanol I (3 reactions)
- pyruvate fermentation to ethanol II (2 reactions)
- pyruvate fermentation to ethanol III (4 reactions)
- pyruvate fermentation to hexanol (engineered) (15 reactions)
- pyruvate fermentation to isobutanol (engineered) (7 reactions)
- pyruvate fermentation to lactate (1 reactions)
- reductive monocarboxylic acid cycle (3 reactions)
- superpathway of (R,R)-butanediol biosynthesis (6 reactions)
- superpathway of 2,3-butanediol biosynthesis (10 reactions)
- superpathway of glycerol degradation to 1,3-propanediol (4 reactions)